Measured equilibrium constants and enthalpies of enzyme-catalysed reactions
ATP(aq) + acetate(aq) = ADP(aq) + acetyl phosphate(aq)
  Rose I.A.; Grunberg-Manago M.; Korey S.R.; Ochoa S.; J. Biol. Chem.; 211 737 (1954). Method: spectrophotometry. Buffer: Tris (0.05 mol dm-3).
  - K' 0.0087, T 302.15 K, pH 7.3, rating B
ATP(aq) + acetate(aq) = ADP(aq) + acetyl phosphate(aq)
  Langer R.S.; "Enzymatic Regeneration of ATP"; Thesis Massachusetts Institute of Technology (1974). Method: enzymatic assay and spectrophotometry. Buffer: Tris (0.2 mol dm-3).
  - K' 0.021, T 298.15 K, pH 7.4, pMg 2.69, rating A
  - K' 0.00625, T 298.15 K, pH 7.4, pMg 1.99, rating A
  - K' 0.00465, T 298.15 K, pH 7.4, pMg 1.78, rating A
  - K' 0.00549, T 298.15 K, pH 7.4, pMg 1.78, rating A
  - K' 0.00408, T 298.15 K, pH 7.4, pMg 1.75, rating A
  - K' 0.0027, T 298.15 K, pH 7.4, pMg 1.6, rating A
  - K' 0.00268, T 298.15 K, pH 7.4, pMg 1.62, rating A
  - K' 0.00282, T 298.15 K, pH 7.4, pMg 1.22, rating A
  - K' 0.00279, T 298.15 K, pH 7.4, pMg 1.21, rating A
  - K' 0.00288, T 298.15 K, pH 7.4, pMg 0.86, rating A
  - K' 0.00251, T 298.15 K, pH 7.4, pMg 0.43, rating A
  - K' 0.00292, T 298.15 K, pH 7.4, pMg 0.43, rating A
  - K' 0.00787, T 298.15 K, pH 7.4, pMg 2.29, rating A
  - K' 0.0036, T 298.15 K, pH 7.4, pMg 1.75, rating A
  - K' 0.00276, T 298.15 K, pH 7.4, pMg 0.86, rating A
  - K' 0.0207, T 298.15 K, pH 7.4, pMg 2.69, rating A
  - K' 0.00855, T 298.15 K, pH 7.4, pMg 2.29, rating A
  - K' 0.00565, T 298.15 K, pH 7.4, pMg 1.98, rating A
  - K' 0.00255, T 298.15 K, pH 7.4, pMg 1.37, rating A
ATP(aq) + acetate(aq) = ADP(aq) + acetyl phosphate(aq)
  Lipmann F.; J. Biol. Chem.; 155 55 (1944). Method: chemical analysis. Buffer: phosphate (0.1 mol dm-3).
  - K' 0.0056, T 310.15 K, pH 6.5, rating C
ATP(aq) + acetate(aq) = ADP(aq) + acetyl phosphate(aq)
  Korey S.; personal communication cited in Korkes S.; Brookhaven Symp. Biol.; 5 192 (1952).
  - K' 0.013, T 298.15 K, rating D

Thermodynamics of the reactions of acetate kinase (EC 2.7.2.1), NIST TECRDB.